Molecular Mechanisms of Vitamin D-Mediated Immunomodulation
Molecular Mechanisms of Vitamin D-Mediated Immunomodulation. Farhan Khashim Alswailmi, et al. Galen Med J. 2021;10:e2097-e2097. PMC9086864, F2

Vitamin D receptor (VDR) is expressed both in the nucleus (VDRn) and on cellular membranes (VDRm) []. In humans, the VDR gene encoding is located on chromosome 12q []. VDR is widely distributed in many body tissues; this includes intestinal tissue, pancreatic beta cells, kidney tubular epithelial cells, bronchial epithelial cells, skin epithelial cells, osteoblasts, chondrocytes, certain endocrine glands, reproductive tissue, and immune cells [].Being a nuclear steroid, Vitamin D exerts its actions through genomic and non-genomic mechanisms. The genomic actions involve binding of activated VDR with retinoid X receptor (RXR), making a complex that then interacts with vitamin D response elements (VDREs) residing on DNA, which further engenders gene transcription and subsequently protein formation () [].The non-genomic action of vitamin D comprises actuation of signaling molecules and protein kinases, resulting in second messenger generation and opening of Ca+2 and Cl-channels, leading to cross-interaction with the genome and regulation of gene expression []. In its calcitriol form, Vitamin D is classically responsible for the regulation of calcium-phosphate balance, osteogenesis, bone remodeling, and correct parathyroid hormone function (PTH). In the intestines, calcium absorption is increased by the binding of calcitriol to VDR within the enterocyte; subsequently, via genomic action, VDR upregulates the expression of enteric calcium transporters and calbindin, a calcium-binding protein. Additionally, it increases ATP-dependent calcium pump (PMCA) activity, allowing the enterocyte to pump out greater amounts of calcium into the bloodstream [,]. Classically, calcitriol paired with hypophosphatemia was thought to increase expression of intestinal sodium-inorganic phosphate (Na-Pi) cotransporter type II-b (Npt2b) via VDR transcription-dependent pathway []. Studies have suggested that low Pi levels may increase Npt2b expression independent of vitamin D mediated transcription. However, the genomic action of vitamin D cannot be entirely dismissed as it may affect factors involved in the post-transcriptional regulation of Npt2b expression [], thus still rendering it a contributor to intestinal Pi absorption.In the kidneys, active calcium reabsorption is seen in the distal renal tubules. Calcitriol increases renal calcium (Ca+2) uptake by stimulating nuclear transcription factors, as described above, increasing the expression of calbindin and plasma membrane Ca+2 pump. Renal tubular transport of Pi is also dependent upon the presence of calcitriol. Calcitriol increases the expression of renal Na-Pi cotransporters, types II-a and II-c, via VDR []. Calcitriol also affects renal Pi transport through a liposomes mechanism of action enabled by its modulatory effects on membrane phospholipid composition [] is another important function of vitamin D in bone homeostasis. Calcitriol regulates bone resorption by increasing the differentiation of progenitor cells into mature osteoclasts and by stimulating osteoclast-like cell formation via a mechanism involving osteoblasts [].Additionally, through its action on calcium and phosphate absorption, calcitriol enhances bone mineralization []. Lastly, vitamin D forms a stringent feedback cycle with PTH. PTH increases vitamin D synthesis in the kidneys, whereas vitamin D negatively affects PTH secretion []. Both vitamin D and PTH then exert regulatory action on bone resorption and mineralization.
